ITAM- and ITIM-signaling receptors sense the microenvironment and determine the response of microglia
Control of Innate Immunity by Sialic Acids in the Nervous Tissue. Huan Liao, et al. Int J Mol Sci. 2020 Aug;21(15):5494. PMC7432451, F1

The ITAM- and ITIM-signaling receptors sense the microenvironment and determine the response of microglia. Inhibitory SIGLEC receptors such as SIGLEC-2/-3/-11 (human) and SIGLEC-E/-F (mouse) as well as other immunoreceptor tyrosine-based inhibition motif (ITIM)-signaling receptors (e.g., SIRPα) recruit and activate SHP1/2, which can in turn terminate intracellular signals emanating from immunoreceptor tyrosine-based activation motif (ITAM)-signaling receptors via their intrinsic phosphatase activity. The ITIM signaling pathway inhibits SYK activation (dotted ‘-‘ arrow) and thus prevents several responses of microglia (‘+’ arrows) including phagocytosis, oxidative burst, migration, proliferation, and inflammation. The exact signaling cascade of the counterbalanced ITAM- and ITIM-mediated response is not fully understood, but several cell membrane receptors converge on the ITAM/ITIM-response to elicit diverging signals via several intracellular second messenger pathways (‘+’ arrows). Interestingly, ITIM signaling via inhibition of SYK also down-regulates inflammasome activation, since both SYK- and JNK-dependent pathways are required for inflammasome activation. CR3, complement receptor 3 as heterodimer of CD11b/ITGAM and CD18/ITGB2; HSCT/DAP10, hematopoietic cell signal transducer; IL, interleukin; ITAM, immunoreceptor tyrosine-based activation motif; ITIM, immunoreceptor tyrosine-based inhibition motif; JNK, C-Jun NH2-terminal protein kinase; NADPH, nicotinamide adenine dinucleotide phosphate; NLRP3, nucleotide-binding oligomerization domain-leucine-rich repeats containing pyrin domain 3; P, phosphate; ROS, reactive oxygen species; SHP1/2, Src homology region 2 domain-containing phosphatase-1/2, also named PTPN6/PTPN11 gene; SIGLEC, sialic acid-binding immunoglobulin type lectin; SIRP, signal regulatory protein; SYK, spleen tyrosine kinase; TREM2, triggering receptor expressed on myeloid cells 2; TYROBP/DAP12, TYRO protein tyrosine kinase binding protein/DNAX-activating protein of 12 kDa.

Candidate Homo sapiens genes, from OCR of the figure and alias matching: TREM2, SIRPB1, SIRPA, TYROBP, SRC, NLRP3, IL1B
